Caption: In contrast to the phenylthiolate derivatives, the 2-mercapto-1-t-butylimidazolyl complexes [mimBut]HgR react rapidly with PhSH at room temperature. However, instead of cleaving the Hg–C bond, PhSH cleaves the Hg–S bond to give PhSHgR (). The different reaction pathway is most likely a consequence of the presence of the sp2 nitrogen lone pair on the [mimBut] ligand, protonation of which provides an alternative mechanism than one involving direct reaction with the Hg–C bond (). Supporting this suggestion, the proposed {[HmimBut]HgR}+ (R = Me, Et) intermediates may be synthesized independently via addition of HmimBut to [RHg][BF4], as illustrated in . The molecular structure of the ethyl derivative {[HmimBut]HgEt}[BF4] has been determined by X-ray diffraction () and the Hg–S and Hg–C bond lengths are similar to those of the neutral counterpart, [mimBut]HgEt ().
Paper: Synthesis, Structure and Reactivity of Two–Coordinate Mercury Alkyl Compounds with Sulfur Ligands: Relevance to Mercury Detoxification. Jonathan G. Melnick, et al. Inorg Chem. ;48(14):6763-6772. PMC2879077, SF5
Pathway figure: In contrast to the phenylthiolate derivatives, the 2-mercapto-1-t-butylimidazolyl complexes [mimBut]HgR react rapidly with PhSH at room temperature
